Ortholog: ribosome-binding protein 1
KEGG ortholog K14000
Symbol: RRBP1

[Pathways]
Protein processing in endoplasmic reticulum (map04141)

[Genes in model organisms]
Homo sapiens (human): RRBP1
Mus musculus (house mouse): Rrbp1
Rattus norvegicus (rat): Rrbp1
Danio rerio (zebrafish): rrbp1a, rrbp1b

[References]
Ogawa-Goto K et al. p180 is involved in the interaction between the endoplasmic reticulum and microtubules through a novel microtubule-binding and bundling domain. Mol Biol Cell 18:3741-51 (2007) doi:10.1091/mbc.E06-12-1125
